RHEA:87207: Isomerases; Racemases and epimerases; Acting on amino acids and derivatives

Enzyme classification: EC 5.1.1.26, Isomerases; Racemases and epimerases; Acting on amino acids and derivatives
Equation: L-cysteate = D-cysteate
Left side:
- L-cysteate [L-cysteate(1−)]: CHEBI:58090; formula C3H6NO5S, charge -1; SMILES [NH3+][C@@H](CS(=O)(=O)[O-])C(=O)[O-]
Right side:
- D-cysteate [D-cysteate(1-)]: CHEBI:747270; formula C3H6NO5S, charge -1
Status: approved, chemically balanced.
Cross-references: MetaCyc RXN-25636

Literature: PMID:41404639, PMID:41391761
